MNXR206380: reaction in the MetaNetX namespace

Reaction: (E)-cinnamate + H2O = (R)-3-phenyllactate
Mass and charge balanced.
Compounds:
- (E)-cinnamate (MNXM1371727; chebi:15669), C9H7O2, charge -1, SMILES O=C([O-])/C=C/C1=CC=CC=C1
- H2O (WATER; mnx:WATER), H2O, charge 0, SMILES [H]O[H]
- (R)-3-phenyllactate (MNXM726662; chebi:11009), C9H9O3, charge -1, SMILES O=C([O-])[C@H](O)CC1=CC=CC=C1

The same reaction in each source database:
- VMH PLACD: Phenyllactate => Water + trans-Cinnamate
